Isoaspartyl dipeptidase (iadA, b4328, UniProt P39377)

Organism: Escherichia coli K-12 MG1655
EC: 3.4.19.-
General function: zinc ion binding
Specific function: Catalyzes the hydrolytic cleavage of a subset of L-isoaspartyl (L-beta-aspartyl) dipeptides. Used to degrade proteins damaged by L-isoaspartyl residues formation. The best substrate for the enzyme reported thus far is iso-Asp-Leu.

Gene Ontology
Function: beta-aspartyl-peptidase activity; cytoplasm; hydrolase activity, acting on carbon-nitrogen (but not peptide) bonds; metallopeptidase activity; zinc ion binding